Fluroxypyr: biotransformation pathway (enviPath, EAWAG-SOIL)

Fluroxypyr MHE in soil quickly hydrolysed, both under aerobic and anaerobic conditions to Fluroxypyr acid. The acid underwent further transformation, partly via Pyridinol or Methoxypyridine, two major soil metabolites. The final degradation products were CO2, which was a major degradation product under aerobic conditions, and non-extractable residues (NER) that dominated under anaerobic conditions. Photolysis was stated not to be a significant degradation mechanism of Fluroxypyr MHE in soil.